Curated chemical-gene interactions, Comparative Toxicogenomics Database
Organism: Mus musculus

The compound results in increased expression of mRNA:
- Ifng, Il1b, Il6, Tnf (PMID 29355567)
- Atf6, Xbp1 (PMID 32434321)

The compound results in increased expression of protein:
- Atf6 (PMID 32434321)

The compound results in decreased expression of protein:
- Nfkbia (PMID 29355567)

The compound results in increased phosphorylation of protein:
- Rela (PMID 29355567)

Interactions in context:
- [2,3,5-trichloro-6-phenyl-(1,4)benzoquinone co-treated with the compound] results in decreased expression of ABCG1 mRNA (PMID 32434321)
- [2,3,5-trichloro-6-phenyl-(1,4)benzoquinone co-treated with the compound] results in increased expression of ATF4 mRNA (PMID 32434321)
- [2,3,5-trichloro-6-phenyl-(1,4)benzoquinone co-treated with the compound] results in increased expression of ATF4 protein (PMID 32434321)
- CD36 protein promotes the reaction [[2,3,5-trichloro-6-phenyl-(1,4)benzoquinone co-treated with the compound] results in increased expression of ATF4 mRNA] (PMID 32434321)
- CD36 protein promotes the reaction [[2,3,5-trichloro-6-phenyl-(1,4)benzoquinone co-treated with the compound] results in increased expression of ATF4 protein] (PMID 32434321)
- [2,3,5-trichloro-6-phenyl-(1,4)benzoquinone co-treated with the compound] results in increased expression of ATF6 mRNA (PMID 32434321)
- [2,3,5-trichloro-6-phenyl-(1,4)benzoquinone co-treated with the compound] results in increased expression of ATF6 protein (PMID 32434321)
- 2,3,5-trichloro-6-phenyl-(1,4)benzoquinone promotes the reaction [the compound results in increased expression of ATF6 mRNA] (PMID 32434321)
- 2,3,5-trichloro-6-phenyl-(1,4)benzoquinone promotes the reaction [the compound results in increased expression of ATF6 protein] (PMID 32434321)
- CD36 protein promotes the reaction [[2,3,5-trichloro-6-phenyl-(1,4)benzoquinone co-treated with the compound] results in increased expression of ATF6 mRNA] (PMID 32434321)
- CD36 protein promotes the reaction [[2,3,5-trichloro-6-phenyl-(1,4)benzoquinone co-treated with the compound] results in increased expression of ATF6 protein] (PMID 32434321)
- [2,3,5-trichloro-6-phenyl-(1,4)benzoquinone co-treated with the compound] results in increased expression of CASP12 mRNA (PMID 32434321)
- [2,3,5-trichloro-6-phenyl-(1,4)benzoquinone co-treated with the compound] results in increased expression of CASP12 protein (PMID 32434321)
- CD36 protein promotes the reaction [[2,3,5-trichloro-6-phenyl-(1,4)benzoquinone co-treated with the compound] results in increased expression of CASP12 mRNA] (PMID 32434321)
- CD36 protein promotes the reaction [[2,3,5-trichloro-6-phenyl-(1,4)benzoquinone co-treated with the compound] results in increased expression of CASP12 protein] (PMID 32434321)
- CAT inhibits the reaction [Buthionine Sulfoximine results in increased uptake of the compound] (PMID 26187465)
- CD36 mRNA promotes the reaction [CAT inhibits the reaction [Buthionine Sulfoximine results in increased uptake of the compound]] (PMID 26187465)
- [2,3,5-trichloro-6-phenyl-(1,4)benzoquinone co-treated with the compound] results in increased expression of CD36 mRNA (PMID 32434321)
- [2,3,5-trichloro-6-phenyl-(1,4)benzoquinone co-treated with the compound] results in increased expression of CD36 protein (PMID 32434321)
- 4-phenylbutyric acid promotes the reaction [[2,3,5-trichloro-6-phenyl-(1,4)benzoquinone co-treated with the compound] results in increased expression of CD36 mRNA] (PMID 32434321)
- CD36 mRNA promotes the reaction [Acetylcysteine inhibits the reaction [Buthionine Sulfoximine results in increased uptake of the compound]] (PMID 26187465)
- CD36 mRNA promotes the reaction [Buthionine Sulfoximine results in increased uptake of the compound] (PMID 26187465)
- CD36 mRNA results in increased uptake of the compound (PMID 26187465)
- CD36 protein promotes the reaction [[2,3,5-trichloro-6-phenyl-(1,4)benzoquinone co-treated with the compound] results in increased expression of DDIT3 mRNA] (PMID 32434321)
- CD36 protein promotes the reaction [[2,3,5-trichloro-6-phenyl-(1,4)benzoquinone co-treated with the compound] results in increased expression of DDIT3 protein] (PMID 32434321)
- CD36 protein promotes the reaction [[2,3,5-trichloro-6-phenyl-(1,4)benzoquinone co-treated with the compound] results in increased expression of HSPA5 mRNA] (PMID 32434321)
- CD36 protein promotes the reaction [[2,3,5-trichloro-6-phenyl-(1,4)benzoquinone co-treated with the compound] results in increased expression of HSPA5 protein] (PMID 32434321)
- CD36 protein promotes the reaction [[2,3,5-trichloro-6-phenyl-(1,4)benzoquinone co-treated with the compound] results in increased expression of IL1B protein] (PMID 32434321)
- CD36 protein promotes the reaction [[2,3,5-trichloro-6-phenyl-(1,4)benzoquinone co-treated with the compound] results in increased expression of IL6 protein] (PMID 32434321)
- CD36 protein promotes the reaction [[2,3,5-trichloro-6-phenyl-(1,4)benzoquinone co-treated with the compound] results in increased expression of TNF protein] (PMID 32434321)
- CD36 protein promotes the reaction [[2,3,5-trichloro-6-phenyl-(1,4)benzoquinone co-treated with the compound] results in increased expression of XBP1 mRNA] (PMID 32434321)
- CD36 protein promotes the reaction [[2,3,5-trichloro-6-phenyl-(1,4)benzoquinone co-treated with the compound] results in increased phosphorylation of EIF2AK3 protein] (PMID 32434321)
- CD36 protein promotes the reaction [[2,3,5-trichloro-6-phenyl-(1,4)benzoquinone co-treated with the compound] results in increased phosphorylation of EIF2S1 protein] (PMID 32434321)
- CD36 protein promotes the reaction [[2,3,5-trichloro-6-phenyl-(1,4)benzoquinone co-treated with the compound] results in increased phosphorylation of ERN1 protein] (PMID 32434321)
- [2,3,5-trichloro-6-phenyl-(1,4)benzoquinone co-treated with the compound] results in increased expression of DDIT3 mRNA (PMID 32434321)
- [2,3,5-trichloro-6-phenyl-(1,4)benzoquinone co-treated with the compound] results in increased expression of DDIT3 protein (PMID 32434321)
- [2,3,5-trichloro-6-phenyl-(1,4)benzoquinone co-treated with the compound] results in increased phosphorylation of EIF2AK3 protein (PMID 32434321)
- [2,3,5-trichloro-6-phenyl-(1,4)benzoquinone co-treated with the compound] results in increased phosphorylation of EIF2S1 protein (PMID 32434321)
- [2,3,5-trichloro-6-phenyl-(1,4)benzoquinone co-treated with the compound] results in increased phosphorylation of ERN1 protein (PMID 32434321)
- [2,3,5-trichloro-6-phenyl-(1,4)benzoquinone co-treated with the compound] results in increased expression of HSPA5 mRNA (PMID 32434321)
- [2,3,5-trichloro-6-phenyl-(1,4)benzoquinone co-treated with the compound] results in increased expression of HSPA5 protein (PMID 32434321)
- 4-phenylbutyric acid inhibits the reaction [[2,3,5-trichloro-6-phenyl-(1,4)benzoquinone co-treated with the compound] results in increased expression of HSPA5 mRNA] (PMID 32434321)
- kuwanon G inhibits the reaction [the compound results in increased expression of IFNG mRNA] (PMID 29355567)
- [2,3,5-trichloro-6-phenyl-(1,4)benzoquinone co-treated with the compound] results in increased expression of IL1B protein (PMID 32434321)
- kuwanon G inhibits the reaction [the compound results in increased expression of IL1B mRNA] (PMID 29355567)
- [2,3,5-trichloro-6-phenyl-(1,4)benzoquinone co-treated with the compound] results in increased expression of IL6 protein (PMID 32434321)
- kuwanon G inhibits the reaction [the compound results in increased expression of IL6 mRNA] (PMID 29355567)
- kuwanon G inhibits the reaction [the compound results in decreased expression of NFKBIA protein] (PMID 29355567)
- kuwanon G inhibits the reaction [the compound results in increased phosphorylation of RELA protein] (PMID 29355567)
- [2,3,5-trichloro-6-phenyl-(1,4)benzoquinone co-treated with the compound] results in increased expression of TNF protein (PMID 32434321)
- kuwanon G inhibits the reaction [the compound results in increased expression of TNF mRNA] (PMID 29355567)
- [2,3,5-trichloro-6-phenyl-(1,4)benzoquinone co-treated with the compound] results in increased expression of XBP1 mRNA (PMID 32434321)
- 2,3,5-trichloro-6-phenyl-(1,4)benzoquinone promotes the reaction [the compound results in increased expression of XBP1 mRNA] (PMID 32434321)

Effects on cell and tissue processes:
- 2,3,5-trichloro-6-phenyl-(1,4)benzoquinone promotes the reaction [the compound results in decreased cholesterol homeostasis], in RAW 264.7 Cells (PMID 32434321)
- 2,3,5-trichloro-6-phenyl-(1,4)benzoquinone promotes the reaction [[the compound results in decreased cholesterol homeostasis] which results in increased abundance of Cholesterol], in RAW 264.7 Cells (PMID 32434321)
- CD36 protein promotes the reaction [2,3,5-trichloro-6-phenyl-(1,4)benzoquinone promotes the reaction [the compound results in decreased cholesterol homeostasis]], in RAW 264.7 Cells (PMID 32434321)
- CD36 protein promotes the reaction [2,3,5-trichloro-6-phenyl-(1,4)benzoquinone promotes the reaction [[the compound results in decreased cholesterol homeostasis] which results in increased abundance of Cholesterol]], in RAW 264.7 Cells (PMID 32434321)
- CD36 protein promotes the reaction [the compound results in decreased cholesterol homeostasis], in RAW 264.7 Cells (PMID 32434321)
- CD36 protein promotes the reaction [[the compound results in decreased cholesterol homeostasis] which results in increased abundance of Cholesterol], in RAW 264.7 Cells (PMID 32434321)
- the compound results in decreased cholesterol homeostasis, in RAW 264.7 Cells (PMID 32434321)
- [the compound results in decreased cholesterol homeostasis] which results in increased abundance of Cholesterol, in RAW 264.7 Cells (PMID 32434321)
- 2,3,5-trichloro-6-phenyl-(1,4)benzoquinone promotes the reaction [the compound results in increased lipid oxidation], in RAW 264.7 Cells (PMID 32434321)
- 2,3,5-trichloro-6-phenyl-(1,4)benzoquinone promotes the reaction [[the compound results in increased lipid oxidation] which results in increased abundance of Malondialdehyde], in RAW 264.7 Cells (PMID 32434321)
- CD36 protein promotes the reaction [2,3,5-trichloro-6-phenyl-(1,4)benzoquinone promotes the reaction [the compound results in increased lipid oxidation]], in RAW 264.7 Cells (PMID 32434321)
- CD36 protein promotes the reaction [2,3,5-trichloro-6-phenyl-(1,4)benzoquinone promotes the reaction [[the compound results in increased lipid oxidation] which results in increased abundance of Malondialdehyde]], in RAW 264.7 Cells (PMID 32434321)
- CD36 protein promotes the reaction [the compound results in increased lipid oxidation], in RAW 264.7 Cells (PMID 32434321)
- CD36 protein promotes the reaction [[the compound results in increased lipid oxidation] which results in increased abundance of Malondialdehyde], in RAW 264.7 Cells (PMID 32434321)
- the compound results in increased lipid oxidation, in RAW 264.7 Cells (PMID 32434321)
- [the compound results in increased lipid oxidation] which results in increased abundance of Malondialdehyde, in RAW 264.7 Cells (PMID 32434321)
- Acetylcysteine inhibits the reaction [[Buthionine Sulfoximine results in increased low-density lipoprotein particle clearance] which results in increased uptake of the compound], in Macrophages, Peritoneal (PMID 26187465)
- [[Buthionine Sulfoximine results in increased expression of CD36 protein] which results in increased low-density lipoprotein particle clearance] which results in increased uptake of the compound, in Macrophages, Peritoneal, Cells, Cultured (PMID 27358406)
- [Buthionine Sulfoximine results in increased low-density lipoprotein particle clearance] which results in increased uptake of the compound, in Macrophages, Cell Line (PMID 26187465)
- [Buthionine Sulfoximine results in increased low-density lipoprotein particle clearance] which results in increased uptake of the compound, in Macrophages, Peritoneal (PMID 26187465)
- [Buthionine Sulfoximine results in increased low-density lipoprotein particle clearance] which results in increased uptake of the compound, in Macrophages, Peritoneal, Cells, Cultured (PMID 27358406)
- PPARG mRNA promotes the reaction [[Tamoxifen results in decreased low-density lipoprotein particle clearance] which results in decreased uptake of the compound], in Macrophages, Peritoneal, Cells, Cultured (PMID 27358406)
- Tamoxifen inhibits the reaction [[Buthionine Sulfoximine results in increased low-density lipoprotein particle clearance] which results in increased uptake of the compound], in Macrophages, Peritoneal, Cells, Cultured (PMID 27358406)
- [[Tamoxifen results in decreased expression of CD36 protein] which results in decreased low-density lipoprotein particle clearance] which results in decreased uptake of the compound, in Macrophages, Peritoneal, Cells, Cultured (PMID 27358406)
- [Tamoxifen results in decreased low-density lipoprotein particle clearance] which results in decreased uptake of the compound, in Macrophages, Peritoneal, Cells, Cultured (PMID 27358406)
- [2,3,5-trichloro-6-phenyl-(1,4)benzoquinone co-treated with the compound] results in increased negative regulation of mitochondrial membrane potential, in RAW 264.7 Cells (PMID 32434321)
- CD36 protein promotes the reaction [[2,3,5-trichloro-6-phenyl-(1,4)benzoquinone co-treated with the compound] results in increased negative regulation of mitochondrial membrane potential], in RAW 264.7 Cells (PMID 32434321)
- 2,3,5-trichloro-6-phenyl-(1,4)benzoquinone promotes the reaction [the compound results in increased positive regulation of cytolysis], in RAW 264.7 Cells (PMID 32434321)
- CD36 protein promotes the reaction [2,3,5-trichloro-6-phenyl-(1,4)benzoquinone promotes the reaction [the compound results in increased positive regulation of cytolysis]], in RAW 264.7 Cells (PMID 32434321)
- CD36 protein promotes the reaction [the compound results in increased positive regulation of cytolysis], in RAW 264.7 Cells (PMID 32434321)
- the compound results in increased positive regulation of cytolysis, in RAW 264.7 Cells (PMID 32434321)
- geranylgeranyl pyrophosphate inhibits the reaction [kuwanon G inhibits the reaction [the compound results in increased positive regulation of lipid transport]], in RAW 264.7 Cells (PMID 29355567)
- kuwanon G inhibits the reaction [the compound results in increased positive regulation of lipid transport], in Peritoneal Cavity, Macrophages, Cells, Cultured (PMID 29355567)
- kuwanon G inhibits the reaction [the compound results in increased positive regulation of lipid transport], in RAW 264.7 Cells (PMID 29355567)
- kuwanon G inhibits the reaction [[the compound results in increased positive regulation of lipid transport] which results in increased uptake of Cholesterol], in RAW 264.7 Cells (PMID 29355567)
- the compound results in increased positive regulation of lipid transport, in Peritoneal Cavity, Macrophages, Cells, Cultured (PMID 29355567)
- the compound results in increased positive regulation of lipid transport, in RAW 264.7 Cells (PMID 29355567)
- [the compound results in increased positive regulation of lipid transport] which results in increased uptake of Cholesterol, in RAW 264.7 Cells (PMID 29355567)
- kuwanon G inhibits the reaction [the compound results in increased positive regulation of macrophage derived foam cell differentiation], in RAW 264.7 Cells (PMID 29355567)
- kuwanon G inhibits the reaction [the compound results in increased positive regulation of macrophage derived foam cell differentiation], in Peritoneal Cavity, Macrophages, Cells, Cultured (PMID 29355567)
- the compound results in increased positive regulation of macrophage derived foam cell differentiation, in RAW 264.7 Cells (PMID 29355567)
- the compound results in increased positive regulation of macrophage derived foam cell differentiation, in Peritoneal Cavity, Macrophages, Cells, Cultured (PMID 29355567)
- 2,3,5-trichloro-6-phenyl-(1,4)benzoquinone promotes the reaction [the compound results in decreased triglyceride homeostasis], in RAW 264.7 Cells (PMID 32434321)
- 2,3,5-trichloro-6-phenyl-(1,4)benzoquinone promotes the reaction [[the compound results in decreased triglyceride homeostasis] which results in increased abundance of Triglycerides], in RAW 264.7 Cells (PMID 32434321)
- CD36 protein promotes the reaction [2,3,5-trichloro-6-phenyl-(1,4)benzoquinone promotes the reaction [the compound results in decreased triglyceride homeostasis]], in RAW 264.7 Cells (PMID 32434321)
- CD36 protein promotes the reaction [2,3,5-trichloro-6-phenyl-(1,4)benzoquinone promotes the reaction [[the compound results in decreased triglyceride homeostasis] which results in increased abundance of Triglycerides]], in RAW 264.7 Cells (PMID 32434321)
- CD36 protein promotes the reaction [the compound results in decreased triglyceride homeostasis], in RAW 264.7 Cells (PMID 32434321)
- CD36 protein promotes the reaction [[the compound results in decreased triglyceride homeostasis] which results in increased abundance of Triglycerides], in RAW 264.7 Cells (PMID 32434321)
- the compound results in decreased triglyceride homeostasis, in RAW 264.7 Cells (PMID 32434321)
- [the compound results in decreased triglyceride homeostasis] which results in increased abundance of Triglycerides, in RAW 264.7 Cells (PMID 32434321)

Compound: malondialdehyde-low density lipoprotein, human (MeSH C569869)
